Peptidoglycan biosynthesis in Neisseria cinerea

Class: Cell wall biogenesis

Member: Penicillin-binding protein 1A, gene mrcA, UniProt O86088, EC 2.4.99.28, 3.4.16.4
  [GlcNAc-(1->4)-Mur2Ac(oyl-L-Ala-gamma-D-Glu-L-Lys-D-Ala-D-Ala)](n)-di-trans,octa-cis-undecaprenyl diphosphate + beta-D-GlcNAc-(1->4)-Mur2Ac(oyl-L-Ala-gamma-D-Glu-L-Lys-D-Ala-D-Ala)-di-trans,octa-cis-undecaprenyl diphosphate = [GlcNAc-(1->4)-Mur2Ac(oyl-L-Ala-gamma-D-Glu-L-Lys-D-Ala-D-Ala)](n+1)-di-trans,octa-cis-undecaprenyl diphosphate + di-trans,octa-cis-undecaprenyl diphosphate + H(+) [RHEA:23708]
  Preferential cleavage: (Ac)2-L-Lys-D-Ala-|-D-Ala. Also transpeptidation of peptidyl-alanyl moieties that are N-acyl substituents of D-alanine.
  Location: Cell inner membrane; Single-pass type II membrane protein
